Organism: Homo sapiens

Regulation collected from pathway and interaction resources:
1. CEBPA (CCAAT/enhancer-binding protein alpha) induces transcription of [this gene product] [TransmiR; PMID 26823765]
2. FOSL1 (Fos-related antigen 1) induces transcription of [this gene product] [TransmiR; PMID 27685628]
3. HNF4A (Hepatocyte nuclear factor 4-alpha) induces transcription of [this gene product] [TransmiR; PMID 23775631]
4. KLF4 (Krueppel-like factor 4) represses transcription of [this gene product] [TransmiR; PMID 24440911]

Target: hsa-miR-134-5p
Identifier: MIMAT0000447